WSCD2 (Homo sapiens): relations recorded in Comparative Toxicogenomics Database
Pathway Commons computed the links between genes from records about chemicals. Many just mean that two genes share a chemical or a treatment in the cited papers.

WSCD2 has its expression controlled by NOG [PMID 27188386].
WSCD2 is affected by S-(1,2-dichlorovinyl)-L-cysteine [PMID 35811015]; aflatoxin B1 [PMID 27153756]; benzo[a]pyrene [PMID 27901495]; carbamazepine [PMID 25979313]; dorsomorphin [PMID 27188386]; doxorubicin [PMID 30031762]; folic acid [PMID 21867686, 25629700]; lipopolysaccharide [PMID 35811015]; phenylmercury acetate [PMID 26272509, 27188386]; triclosan [PMID 30510588]; valproic acid [PMID 23179753, 25979313, 27188386].